Doxepin H1-Antihistamine Blood Vessel Constriction Action Pathway (SMP0175018)

Organism: Homo sapiens
Category: Metabolite Pathway / Drug Action

Summary
Doxepin is an H1-antihistamine that is mainly used as a treatment of depression, anxiety, manic-depressive disorder, and insomnia. H1-antihistamines interfere with the agonist action of histamine at the H1 receptor and are administered to attenuate inflammatory process in order to treat conditions such as allergic rhinitis, allergic conjunctivitis, and urticaria. H1-antihistamines act on H1 receptors in T-cells to inhibit the immune response, in blood vessels to constrict dilated blood vessels, and in smooth muscles of lungs and intestines to relax those muscles. Allergies causes blood vessel dilation which causes swelling (edema) and fluid leakage. Doxepin inhibits the H1 histamine receptor on blood vessel endothelial cells. This normally activates the Gq signalling cascade which activates phospholipase C which catalyzes the production of Inositol 1,4,5-trisphosphate (IP3) and Diacylglycerol (DAG). Because of the inhibition, IP3 doesn't activate the release of calcium from the sarcoplasmic reticulum, and DAG doesn't activate the release of calcium into the cytosol of the endothelial cell. This causes a low concentration of calcium in the cytosol, and it, therefore, cannot bind to calmodulin. Calcium bound calmodulin is required for the activation of the calmodulin-binding domain of nitric oxide synthase. The inhibition of nitric oxide synthesis prevents the activation of myosin light chain phosphatase. This causes an accumulation of myosin light chain-phosphate which causes the muscle to contract and the blood vessel to constrict, decreasing the swelling and fluid leakage from the blood vessels caused by allergens.

Proteins
Protein kinase C alpha type (PRKCA, P17252); Histamine H1 receptor (HRH1, P35367); Nitric oxide synthase, endothelial (NOS3, P29474); Voltage-dependent P/Q-type calcium channel subunit alpha-1A (CACNA1A, O00555); Voltage-dependent L-type calcium channel subunit beta-1 (CACNB1, Q02641); Voltage-dependent calcium channel subunit alpha-2/delta-2 (CACNA2D2, Q9NY47); Inositol 1,4,5-trisphosphate receptor type 1 (ITPR1, Q14643); Myosin light chain 3 (MYL3, P08590); Calmodulin-1 (CALM1, P0DP23); Myosin light chain kinase, smooth muscle (MYLK, Q15746); Phospholipase; Calmodulin

Genes in the diagram
GNAQ, PLCB1, PPP1CB

Compounds and other labels in the diagram
Activation; Calcium; Citrulline; diacylglycerol; Doxepin; FAD; Flavin Mononucleotide; Histamine; Hydrogen Ion; Inhibition; Inositol 1,4,5-trisphosphate; L-Arginine; Magnesium; Manganese; NADP; NADPH; Nitric oxide; Oxygen; Phosphatidylinositol 4,5-bisphosphate; Protein; Tetrahydrobiopterin; Water

References
PMID 22035879, PMID 7913608, PMID 2174351, PMID 26499181, PMID 11752352, PMID 2890562, PMID 6387510, PMID 1678430, PMID 4074605, PMID 6449094, PMID 6385987, PMID 7925473, PMID 12508121, PMID 3417683, PMID 3357795, PMID 2789520, PMID 11118617